A biochemical reaction

Equation:
L-Iditol + NAD+ <=> L-Sorbose + NADH + H+

Compounds:
* NAD+ (C00003, C21H28N7O14P2)
* NADH (C00004, C21H29N7O14P2)
* H+ (C00080, H)
* L-Sorbose (C00247, C6H12O6)
* L-Iditol (C01507, C6H14O6)

Substrate-product pairs:
* NAD+ / NADH (RC00001)
* L-Sorbose / L-Iditol (RC00102)

This reaction is L-iditol:NAD+ 2-oxidoreductase.
KEGG reaction R07145

Enzymes:
* L-iditol 2-dehydrogenase (EC 1.1.1.14)

Cross-references:
* RHEA: 10163
